CPD-17733 (cpd37239) in ModelSEED biochemistry

formula C37H67N5O10PR2S, charge 1; SMILES *[NH2+][C@@H](COP(=O)([O-])OCC(C)(C)[C@@H](O)C(=O)NCCC(=O)NCCSC(=O)C(CCC[NH3+])NC(=O)CCCCCCC/C=C\C/C=C\CCCCC)C(*)=O

Synonyms: a lineolate-L-ornithyl-ACP; a lineolate-L-ornithyl-[acp]

MetaCyc CPD-17733

Formed in:
- ATP + Ornithine + CPD-17732 <=> ADP + Phosphate + H+ + CPD-17733 (rxn47385)
Consumed in:
- ATP + L-Threonine + CPD-17733 <=> ADP + Phosphate + H+ + CPD-17741 (rxn46132)